Dimethylallyl diphosphate biosynthesis in Escherichia coli (strain ATCC 8739 / DSM 1576 / NBRC 3972 / NCIMB 8545 / WDCM 00012 / Crooks)

Class: Isoprenoid biosynthesis

Sub-pathway: dimethylallyl diphosphate from (2E)-4-hydroxy-3-methylbutenyl diphosphate
Step 1 of 1: 4-hydroxy-3-methylbut-2-enyl diphosphate reductase, gene ispH (EcolC_3626), UniProt B1IRE6, EC 1.17.7.4
  isopentenyl diphosphate + 2 oxidized [2Fe-2S]-[ferredoxin] + H2O = (2E)-4-hydroxy-3-methylbut-2-enyl diphosphate + 2 reduced [2Fe-2S]-[ferredoxin] + 2 H(+) [RHEA:24488]
  dimethylallyl diphosphate + 2 oxidized [2Fe-2S]-[ferredoxin] + H2O = (2E)-4-hydroxy-3-methylbut-2-enyl diphosphate + 2 reduced [2Fe-2S]-[ferredoxin] + 2 H(+) [RHEA:24825]
  Cofactors: [4Fe-4S] cluster
  Evidence for the pathway: by sequence model

Sub-pathway: dimethylallyl diphosphate from isopentenyl diphosphate
Step 1 of 1: Isopentenyl-diphosphate Delta-isomerase, gene idi (EcolC_0820), UniProt B1ITB3, EC 5.3.3.2
  isopentenyl diphosphate = dimethylallyl diphosphate [RHEA:23284]
  Cofactors: Mg(2+), Mn(2+)
  Location: Cytoplasm
  Evidence for the pathway: by sequence model
